Relations of Homo sapiens VPS29 in HumanCyc, through Pathway Commons
Pathway Commons derived these pairs by rule from the database's reactions. Any PMIDs belong to those reactions, and may not test the pair.

VPS29 catalyses a step that precedes the step catalysed by AGXT [PMID 6783036, 16737443]; CBS [PMID 681363, 16737443, 19531479]; PTDSS1 [PMID 16737443, 19014349]; PTDSS2 [PMID 16737443, 19014349]; SARS1 [PMID 16737443]; SARS2 [PMID 16737443]; SDS [PMID 16737443, 18342636]; SDSL [PMID 16737443, 18342636]; SPTLC1 [PMID 9363775, 16737443]; SPTLC2 [PMID 9363775, 16737443]; SPTLC3 [PMID 9363775, 16737443]; SPTSSA [PMID 9363775, 16737443]; SRR [PMID 11054547, 16737443].